Hydrogen Peroxide
Canis lupus familiaris, Comparative Toxicogenomics Database, MeSH D006861

Hydrogen Peroxide results in increased phosphorylation of protein:
- MAPK1, MAPK3, MAPK8, MAPK9 (PMID 23816505)

Hydrogen Peroxide results in increased expression of protein:
- CLDN4 (PMID 23816505)

Hydrogen Peroxide results in decreased activity of protein:
- SOD2 (PMID 16682413)

Interactions in context:
- Acetylcysteine inhibits the reaction [Hydrogen Peroxide results in increased expression of CLDN4 protein] (PMID 23816505)
- Glutathione inhibits the reaction [Hydrogen Peroxide results in increased expression of CLDN4 protein] (PMID 23816505)
- pyrazolanthrone inhibits the reaction [Hydrogen Peroxide results in increased expression of CLDN4 protein] (PMID 23816505)
- U 0126 inhibits the reaction [Hydrogen Peroxide results in increased expression of CLDN4 protein] (PMID 23816505)
- Acetylcysteine inhibits the reaction [Hydrogen Peroxide results in increased phosphorylation of MAPK1 protein] (PMID 23816505)
- Glutathione inhibits the reaction [Hydrogen Peroxide results in increased phosphorylation of MAPK1 protein] (PMID 23816505)
- U 0126 inhibits the reaction [Hydrogen Peroxide results in increased phosphorylation of MAPK1 protein] (PMID 23816505)
- Acetylcysteine inhibits the reaction [Hydrogen Peroxide results in increased phosphorylation of MAPK3 protein] (PMID 23816505)
- Glutathione inhibits the reaction [Hydrogen Peroxide results in increased phosphorylation of MAPK3 protein] (PMID 23816505)
- U 0126 inhibits the reaction [Hydrogen Peroxide results in increased phosphorylation of MAPK3 protein] (PMID 23816505)
- Acetylcysteine inhibits the reaction [Hydrogen Peroxide results in increased phosphorylation of MAPK8 protein] (PMID 23816505)
- Glutathione inhibits the reaction [Hydrogen Peroxide results in increased phosphorylation of MAPK8 protein] (PMID 23816505)
- pyrazolanthrone inhibits the reaction [Hydrogen Peroxide results in increased phosphorylation of MAPK8 protein] (PMID 23816505)
- Acetylcysteine inhibits the reaction [Hydrogen Peroxide results in increased phosphorylation of MAPK9 protein] (PMID 23816505)
- Glutathione inhibits the reaction [Hydrogen Peroxide results in increased phosphorylation of MAPK9 protein] (PMID 23816505)
- pyrazolanthrone inhibits the reaction [Hydrogen Peroxide results in increased phosphorylation of MAPK9 protein] (PMID 23816505)
- Dihydrotestosterone promotes the reaction [Hydrogen Peroxide results in decreased activity of SOD2 protein] (PMID 16682413)

Effects on cell and tissue processes:
- Heparin inhibits the reaction [Hydrogen Peroxide results in increased apoptotic DNA fragmentation], in Epithelial Cells, Cell Line (PMID 10469363)
- Hydrogen Peroxide results in increased apoptotic DNA fragmentation, in Epithelial Cells, Cell Line (PMID 10469363)
- Heparin inhibits the reaction [Hydrogen Peroxide results in increased apoptotic process], in Epithelial Cells, Cell Line (PMID 10469363)
- Hydrogen Peroxide results in increased apoptotic process, in Epithelial Cells, Cell Line (PMID 10469363)
